Myristoyllipoteichoic acid (n=24), linked, glucose substituted (cpd15756) in ModelSEED biochemistry

formula C259H464O255P24, charge -24, mass 8396.0

Formed in:
- 24 UDP-glucose + Myristoyllipoteichoic acid (n=24), linked, unsubstituted <=> 24 UDP + 24 H+ + Myristoyllipoteichoic acid (n=24), linked, glucose substituted (rxn10299, EC 2.4.1.52)
Consumed in:
- 0.004866 Palmitoyllipoteichoic acid (n=24), linked, unsubstituted + 0.001122 Myristoyllipoteichoic acid (n=24), linked, unsubstituted + 0.001761 Stearoyllipoteichoic acid (n=24), linked, unsubstituted + 0.003687 Isoheptadecanoyllipoteichoic acid (n=24), linked, unsubstituted + 0.008667 Anteisoheptadecanoyllipoteichoic acid (n=24), linked, unsubstituted + 0.0005365 Isotetradecanoyllipoteichoic acid (n=24), linked, unsubstituted + 0.009356 Isopentadecanoyllipoteichoic acid (n=24), linked, unsubstituted + 0.01585 Anteisopentadecanoyllipoteichoic acid (n=24), linked, unsubstituted + 0.002264 Isohexadecanoyllipoteichoic acid (n=24), linked, unsubstituted + 0.002269 Palmitoyllipoteichoic acid (n=24), linked, glucose substituted + 0.0005201 Myristoyllipoteichoic acid (n=24), linked, glucose substituted + 0.0008257 Stearoyllipoteichoic acid (n=24), linked, glucose substituted + 0.001724 Isoheptadecanoyllipoteichoic acid (n=24), linked, glucose substituted + 0.004053 Anteisoheptadecanoyllipoteichoic acid (n=24), linked, glucose substituted + 0.0002488 Isotetradecanoyllipoteichoic acid (n=24), linked, glucose substituted + 0.00435 Isopentadecanoyllipoteichoic acid (n=24), linked, glucose substituted + 0.00737 Anteisopentadecanoyllipoteichoic acid (n=24), linked, glucose substituted + 0.001056 Isohexadecanoyllipoteichoic acid (n=24), linked, glucose substituted + 0.002032 Palmitoyllipoteichoic acid (n=24), linked, N-acetyl-D-glucosamine + 0.0004655 Myristoyllipoteichoic acid (n=24), linked, N-acetyl-D-glucosamine + 0.0007401 Stearoyllipoteichoic acid (n=24), linked, N-acetyl-D-glucosamine + 0.001545 Isoheptadecanoyllipoteichoic acid (n=24), linked, N-acetyl-D-glucosamine + 0.003631 Anteisoheptadecanoyllipoteichoic acid (n=24), linked, N-acetyl-D-glucosamine + 0.0002227 Isotetradecanoyllipoteichoic acid (n=24), linked, N-acetyl-D-glucosamine + 0.003895 Isopentadecanoyllipoteichoic acid (n=24), linked, N-acetyl-D-glucosamine + 0.006599 Anteisopentadecanoyllipoteichoic acid (n=24), linked, N-acetyl-D-glucosamine + 0.0009457 Isohexadecanoyllipoteichoic acid (n=24), linked, N-acetyl-D-glucosamine + 0.006441 Palmitoyllipoteichoic acid (n=24), linked, D-alanine substituted + 0.00148 Myristoyllipoteichoic acid (n=24), linked, D-alanine substituted + 0.002339 Stearoyllipoteichoic acid (n=24), linked, D-alanine substituted + 0.004889 Isoheptadecanoyllipoteichoic acid (n=24), linked, D-alanine substituted + 0.01149 Anteisoheptadecanoyllipoteichoic acid (n=24), linked, D-alanine substituted + 0.0007078 Isotetradecanoyllipoteichoic acid (n=24), linked, D-alanine substituted + 0.01236 Isopentadecanoyllipoteichoic acid (n=24), linked, D-alanine substituted + 0.02094 Anteisopentadecanoyllipoteichoic acid (n=24), linked, D-alanine substituted + 0.002997 Isohexadecanoyllipoteichoic acid (n=24), linked, D-alanine substituted <=> Lipoteichoic acid content (rxn10200)
- 3.94e-05 Palmitoyllipoteichoic acid (n=24), linked, glucose substituted + 3.97e-05 Myristoyllipoteichoic acid (n=24), linked, glucose substituted + 3.92e-05 Stearoyllipoteichoic acid (n=24), linked, glucose substituted <=> Unbranched, glucose lipoteichoic acid (rxn12474)